A KEGG ortholog group

## Reactions catalysed
* Cephalosporin C + CoA <=> Deacetylcephalosporin C + Acetyl-CoA (R03064)

## Pathways
* Penicillin and cephalosporin biosynthesis (map00311)
* Metabolic pathways (map01100)
* Biosynthesis of secondary metabolites (map01110)

## Functional classification
* Enzymes > 2. Transferases > 2.3  Acyltransferases > 2.3.1  Transferring groups other than aminoacyl groups > 2.3.1.175  this ortholog

This ortholog is deacetylcephalosporin-C acetyltransferase.
KEGG ortholog K12747
Symbol: cefG
EC: 2.3.1.175

## Cross-references
* GO: 0033813

## References
* Gutierrez S et al. The cefG gene of Cephalosporium acremonium is linked to the cefEF gene and encodes a deacetylcephalosporin C acetyltransferase closely related to homoserine O-acetyltransferase. J Bacteriol 174:3056-64 (1992) PMID:1569032
